D4-GDI, RHO

Organism: Homo sapiens

Subunits:
Rho GDP-dissociation inhibitor 2 (ARHGDIB, UniProt P52566). Regulates the GDP/GTP exchange reaction of the Rho proteins by inhibiting the dissociation of GDP from them, and the subsequent binding of GTP to them
Rho GTPase-activating protein 32 (ARHGAP32, UniProt A7KAX9). GTPase-activating protein (GAP) promoting GTP hydrolysis on RHOA, CDC42 and RAC1 small GTPases. May be involved in the differentiation of neuronal cells during the formation of neurite extensions. Involved in NMDA receptor activity-dependent actin reorganization in dendritic spines. May mediate cross-talks between Ras- and Rho-regulated signaling pathways in cell growth regulation. Isoform 2 has higher GAP activity

Regulation:
Caspase-3 activates (+) D4-GDI, RHO
Caspase-1 activates (+) D4-GDI, RHO
D4-GDI, RHO activates (+) D4-GDI
D4-GDI, RHO activates (+) Rho GTPase-activating protein 5